Left side:
- cortisol: CHEBI:17650; formula C21H30O5, charge 0; SMILES C[C@]12CCC(=O)C=C1CC[C@@H]1[C@@H]2[C@@H](O)C[C@@]2(C)[C@H]1CC[C@]2(O)C(=O)CO
- O2 [dioxygen]: CHEBI:15379; formula O2, charge 0; SMILES O=O
- 2 x reduced [adrenodoxin]: GENERIC:9998; reactive part [2Fe-2S](1+) (CHEBI:33738)
- 2 x H(+) [hydron]: CHEBI:15378; formula H, charge 1; SMILES [H+]
Right side:
- 18-hydroxycortisol: CHEBI:89455; formula C21H30O6, charge 0; SMILES C[C@]12CCC(=O)C=C1CC[C@@H]1[C@@H]2[C@@H](O)C[C@@]2(CO)[C@H]1CC[C@]2(O)C(=O)CO
- H2O [water]: CHEBI:15377; formula H2O, charge 0; SMILES O
- 2 x oxidized [adrenodoxin]: GENERIC:9999; reactive part [2Fe-2S](2+) (CHEBI:33737)
Reaction SMILES (left to right): [H][C@@]12CC[C@](O)(C(=O)CO)[C@@]1(C)C[C@H](O)[C@@]1([H])[C@@]2([H])CCC2=CC(=O)CC[C@@]21C.S1[Fe]S[Fe+]1.S1[Fe]S[Fe+]1.O=O.[H+].[H+]>>[H][C@@]12CC[C@](O)(C(=O)CO)[C@@]1(CO)C[C@H](O)[C@@]1([H])[C@@]2([H])CC/C2=C/C(=O)CC[C@@]21C.S1[Fe+]S[Fe+]1.S1[Fe+]S[Fe+]1.[H]O[H]
Status: approved, chemically balanced.

Enzymes curated in Swiss-Prot (8 proteins, 6 organisms):
- Homo sapiens (Human): CYP11B2, Cytochrome P450 11B2, mitochondrial (P19099; physiological direction left-to-right; experimental; PMID:15356073, PMID:9814482)
- Cavia porcellus (Guinea pig): CYP11B1, Cytochrome P450 11B1, mitochondrial (Q64408; physiological direction left-to-right; by similarity)
- Mesocricetus auratus (Golden hamster): CYP11B1, Cytochrome P450 11B1, mitochondrial (P97720; physiological direction left-to-right; by similarity); CYP11B2, Cytochrome P450 11B2, mitochondrial (Q64658; physiological direction left-to-right; by similarity)
- Mus musculus (Mouse): Cyp11b2, Cytochrome P450 11B2, mitochondrial (P15539; physiological direction left-to-right; by similarity)
- Papio hamadryas ursinus (Chacma baboon): CYP11B1, Cytochrome P450 11B1, mitochondrial (Q29527; physiological direction left-to-right; by similarity)
- Rattus norvegicus (Rat): Cyp11b1, Cytochrome P450 11B1, mitochondrial (P15393; physiological direction left-to-right; curator inference; PMID:1562515); Cyp11b2, Cytochrome P450 11B2, mitochondrial (P30099; physiological direction left-to-right; curator inference; PMID:1562515)

Literature: PMID:9814482, PMID:15356073, PMID:1562515

These participants make up RHEA:76019: cortisol + 2 reduced [adrenodoxin] + O2 + 2 H(+) = 18-hydroxycortisol + 2 oxidized [adrenodoxin] + H2O
